Pathway figure: Non-circadian aspects of BHLHE40 cellular function in cancer
Paper: Non-circadian aspects of BHLHE40 cellular function in cancer. Zsofia Kiss, et al. Genes Cancer. 2020;11(1-2):1-19. PMC7289903, F3
Automatic matches of the figure's words to Homo sapiens gene names (unchecked): TP53, MDM2, BHLHE40, INSRR

Caption: BHLHE40 can be regulated by the DNA-damage associated gene p53, a tumor suppressor, which is commonly mutated in several cancers resulting in its loss of function, thus allowing uncontrolled cell growth and proliferation in affected tumors. TP53 is activated in a tetramer form and is expressed normally in low levels through interaction with mouse double mutant 2 (Mdm2) which signals for its degradation via ubiquitination (“Ub”). Under conditions of stress, including DNA damage, p53 gets activated and is stabilized by dissociation from Mdm2, and is transported to the nucleus, where it regulates the transcriptional activity of several target genes, including BHLHE40. Binding of BHLHE40 to p53 stabilizes the complex in the nucleus and allows cooperative transcription of target genes that may lead to senescence or apoptosis.
